# 2-Fluorocyclohexadiene-cis,cis-1,2-diol-1-carboxylate <=> Catechol
KEGG reaction R08122

[Equation]
2-Fluorocyclohexadiene-cis,cis-1,2-diol-1-carboxylate <=> Catechol

[Compounds]
* Catechol (C00090, C6H6O2)
* 2-Fluorocyclohexadiene-cis,cis-1,2-diol-1-carboxylate (C16482, C7H7FO4)

[Substrate-product pairs]
* Catechol / 2-Fluorocyclohexadiene-cis,cis-1,2-diol-1-carboxylate (RC01802)

[Pathways]
* Fluorobenzoate degradation (map00364)
* Metabolic pathways (map01100)
* Microbial metabolism in diverse environments (map01120)

[Enzymes]
* (EC 1.3.1.-)
